MNXR164435: reaction in the MetaNetX namespace

Reaction: terpendole E (MNXM1100324) + 3 a reduced flavin (MNXM728238) + 3 O2 (MNXM735438) = terpendole B (MNXM1100801) + formate (MNXM39) + 3 an oxidized flavin (MNXM729100) + 4 H2O (WATER)
Not balanced or not checked.
Compounds:
- terpendole E (MNXM1100324; chebi:138863), C28H39NO3, charge 0, SMILES CC(C)(O)[C@@H]1C[C@@H](O)[C@]2(C)[C@H](CC[C@@]3(C)[C@H]2CC[C@H]2CC4=C(NC5=CC=CC=C54)[C@@]23C)O1
- a reduced flavin (MNXM728238; chebi:62787), C12H11N4O2*, charge 0, SMILES [*]N1C2=CC(C)=C(C)C=C2NC2=C1NC(=O)NC2=O
- O2 (MNXM735438; chebi:15379), O2, charge 0, SMILES O=O
- terpendole B (MNXM1100801; metacycM:CPD-17195), C27H35NO3, charge 0, SMILES CC(C)(O)[C@@H]1CC2OC23C2CC[C@H]4CC5=C(NC6=C5C=CC=C6)[C@]4(C)[C@@]2(C)CC[C@@H]3O1
- formate (MNXM39; chebi:15740), CHO2, charge -1, SMILES [H]C(=O)[O-]
- an oxidized flavin (MNXM729100; chebi:60531), C12H8N4O2*, charge -1, SMILES [*]N1C2=CC(C)=C(C)C=C2N=C2C(=O)[N-]C(=O)N=C21
- H2O (WATER; mnx:WATER), H2O, charge 0, SMILES [H]O[H]
EC numbers: 1.14.14

The same reaction in each source database:
- MetaCyc RXN-19725: terpendole E + 3 a reduced [NADPH-hemoprotein reductase] + 3 dioxygen => terpendole B + 3 an oxidized [NADPH-hemoprotein reductase] + 4 H2O + formate + H+
